5-methoxycarbonylmethyl-2-thiouridine-tRNA biosynthesis in Anopheles gambiae (African malaria mosquito)

Class: tRNA modification

Member: Adenylyltransferase and sulfurtransferase MOCS3, gene AGAP001737, UniProt Q7PY41, EC 2.7.7.80, 2.8.1.11
  [molybdopterin-synthase sulfur-carrier protein]-C-terminal Gly-Gly + ATP + H(+) = [molybdopterin-synthase sulfur-carrier protein]-C-terminal Gly-Gly-AMP + diphosphate [RHEA:43616]
  [molybdopterin-synthase sulfur-carrier protein]-C-terminal Gly-Gly-AMP + S-sulfanyl-L-cysteinyl-[cysteine desulfurase] + AH2 = [molybdopterin-synthase sulfur-carrier protein]-C-terminal-Gly-aminoethanethioate + L-cysteinyl-[cysteine desulfurase] + A + AMP + 2 H(+) [RHEA:48612]
  Cofactors: Zn(2+)
  Location: Cytoplasm
  Function: Plays a central role in 2-thiolation of mcm(5)S(2)U at tRNA wobble positions of cytosolic tRNA(Lys), tRNA(Glu) and tRNA(Gln). Also essential during biosynthesis of the molybdenum cofactor. Acts by mediating the C-terminal thiocarboxylation of sulfur carriers URM1 and MOCS2A. Its N-terminus first activates URM1 and MOCS2A as acyl-adenylates (-COAMP), then the persulfide sulfur on the catalytic cysteine is transferred to URM1 and MOCS2A to form thiocarboxylation (-COSH) of their C-terminus. The reaction probably involves hydrogen sulfide that is generated from the persulfide intermediate and that acts as a nucleophile towards URM1 and MOCS2A. Subsequently, a transient disulfide bond is formed. Does not use thiosulfate as sulfur donor; NFS1 probably acting as a sulfur donor for thiocarboxylation reactions.
  Evidence for the pathway: by sequence model
Member: Cytoplasmic tRNA 2-thiolation protein 1, gene AGAP005220, UniProt Q7Q9I4, EC 2.7.7.-
  Location: Cytoplasm
  Function: Plays a central role in 2-thiolation of mcm(5)S(2)U at tRNA wobble positions of tRNA(Lys), tRNA(Glu) and tRNA(Gln). Directly binds tRNAs and probably acts by catalyzing adenylation of tRNAs, an intermediate required for 2-thiolation. It is unclear whether it acts as a sulfurtransferase that transfers sulfur from thiocarboxylated URM1 onto the uridine of tRNAs at wobble position.
  Evidence for the pathway: by sequence model
Member: Cytoplasmic tRNA 2-thiolation protein 2, gene AGAP005651, UniProt A0NEF7
  Location: Cytoplasm
  Function: Plays a central role in 2-thiolation of mcm(5)S(2)U at tRNA wobble positions of tRNA(Lys), tRNA(Glu) and tRNA(Gln). May act by forming a heterodimer with NCS6/CTU1 that ligates sulfur from thiocarboxylated URM1 onto the uridine of tRNAs at wobble position.
  Evidence for the pathway: by sequence model
Member: Ubiquitin-related modifier 1 homolog, gene AGAP005823, UniProt Q7Q6I6
  Location: Cytoplasm
  Function: Acts as a sulfur carrier required for 2-thiolation of mcm(5)S(2)U at tRNA wobble positions of cytosolic tRNA(Lys), tRNA(Glu) and tRNA(Gln). Serves as sulfur donor in tRNA 2-thiolation reaction by being thiocarboxylated (-COSH) at its C-terminus by MOCS3. The sulfur is then transferred to tRNA to form 2-thiolation of mcm(5)S(2)U. Also acts as a ubiquitin-like protein (UBL) that is covalently conjugated via an isopeptide bond to lysine residues of target proteins. The thiocarboxylated form serves as substrate for conjugation and oxidative stress specifically induces the formation of UBL-protein conjugates.
  Evidence for the pathway: by sequence model
